MNXR115264: type III site-specific deoxyribonuclease

Reaction: a double stranded DNA + H2O = a double stranded DNA with 5'-terminal phosphate
Not balanced or not checked.
Compounds:
- a double stranded DNA (MNXM732077; metacycM:Double-Stranded-DNAs), C30H42O38P8*10, charge -8, SMILES [*]OP(=O)([O-])OC[C@H]1O[C@@H]([*])C[C@@H]1OP(=O)([O-])OC[C@H]1O[C@@H]([*])C[C@@H]1OP(=O)([O-])OC[C@H]1O[C@@H]([*])C[C@@H]1OP(=O)([O-])O[*].[*]OP(=O)([O-])OC[C@H]1O[C@@H]([*])C[C@@H]1OP(=O)([O-])OC[C@H]1O[C@@H]([*])C[C@@H]1OP(=O)([O-])OC[C@H]1O[C@@H]([*])C[C@@H]1OP(=O)([O-])O[*]
- H2O (WATER; mnx:WATER), H2O, charge 0, SMILES [H]O[H]
- a double stranded DNA with 5'-terminal phosphate (MNXM740848; metacycM:Double-Stranded-DNA-with-terminal-PO4s), C30H42O38P8*8, charge -10, SMILES [*]OP(=O)([O-])O[C@H]1C[C@H]([*])O[C@@H]1COP(=O)([O-])O[C@H]1C[C@H]([*])O[C@@H]1COP(=O)([O-])O[C@H]1C[C@H]([*])O[C@@H]1COP(=O)([O-])[O-].[*]OP(=O)([O-])O[C@H]1C[C@H]([*])O[C@@H]1COP(=O)([O-])O[C@H]1C[C@H]([*])O[C@@H]1COP(=O)([O-])O[C@H]1C[C@H]([*])O[C@@H]1COP(=O)([O-])[O-]
EC numbers: 3.1.21.5 (type III site-specific deoxyribonuclease)

The same reaction in each source database:
- MetaCyc 3.1.21.5-RXN: a double stranded DNA + H2O => a double stranded DNA with 5'-terminal phosphate
